A lipid-related gene of Caenorhabditis elegans (LIPID MAPS Proteome Database).

Disruption Phenotype: Increased resistance to fluoxetine-induced nose muscle contraction. Slow development, embryonic lethality and defect in yolk transport to oocytes leading to accumulation of yolk granules in the pseudocoelomic fluid and appearance of pale eggs. Reduced level of sensitivity to dihomo-gamma-linolenic acid- induced sterility. Cell corpses persist significantly longer than in the wild-type, indicating a cell corpse clearance defect. {ECO:0000269 PubMed:10488330, ECO:0000269 PubMed:16118202, ECO:0000269 PubMed:16487504, ECO:0000269 PubMed:22727700}.
Function: Plays a role in the uptake of a range of molecules including phosphatidylserine, lipids and xenobiotic compounds from the intestine to surrounding tissues. Possesses lipid transfer activity. Mediates transport of lipids from intestine to reproductive tract. Binds phosphatidylserine. Plays a role in efficient clearance of cell corpses by mediating phosphatidylserine appearance on phagocytic cells, thus promoting phagocytic engulfment of apoptotic cells. Vital for embryonic development. {ECO:0000269 PubMed:10488330, ECO:0000269 PubMed:16487504, ECO:0000269 PubMed:22727700, ECO:0000305}.
Similarity: Belongs to the BPI/LBP/Plunc superfamily. BPI/LBP family.
Subcellular Location: Secreted .
Subunit: Interacts with ttr-52.
Tissue Specificity: Expressed in the body wall muscle cells and detected at the basal surface of pharyngeal cells and basal- lateral membranes of the intestine. {ECO:0000269 PubMed:16118202, ECO:0000269 PubMed:22727700}.
GO function: phosphatidylserine binding (IDA)
GO process: lipid transport (IDA); multicellular organismal development (IEA); positive regulation of engulfment of apoptotic cell (IMP)
GO component: extracellular region (IDA)
Domains: Bactericidal permeability-increasing protein, alpha/beta domain; Lipid-binding serum glycoprotein, C-terminal; Lipid-binding serum glycoprotein, N-terminal

Name of this entry: nrf-5, Protein NRF-5 (Caenorhabditis elegans).